Caption: Nitrite/nitrogen oxides related signaling in remote ischemic preconditioning - proposed mechanism. The nitrite/NO signaling involves three components. The sender of the signal is shown in the left panel. In this case the upper extremity receiving rIPC via repetitive in-/deflations of a blood pressure cuff. During this maneuver, the classical L-arginine-NOS-nitrogen oxides (NO) pathway is activated. This includes the activation of eNOS, which generates NO from l-arginine while using several cofactors. Off note, the eNOS system is under tight control of several systems, e.g., the calcium-calmodulin pathway. The middle panel represents the signal transmitted from the sender (remote organ) to the receiver (cardiomyocytes), as nitrite is transmitted from the site of generation via the circulation to the heart. In the receiving target organ, this signal is translated into cardioprotection via myoglobin-dependent nitrite reduction and S-nitrosation of mitochondrial complex I with a protective regulation of mitochondrial functions and reduced reactive oxygen species (ROS). The generation of NO in the last panel activates the alternative pathway for NO generation, which reduces nitrite to NO via hemeglobins, e.g., myoglobin in the heart or hemoglobin in the circulation. The reduction of ROS in turn may help reduce cellular stress as indicated. This relates to an improvement of protein function, cell death and mitochondrial integrity[]. rIPC: Remote ischemic preconditioning; NOS: NO synthase.
Paper: Concepts of hypoxic NO signaling in remote ischemic preconditioning. Matthias Totzeck, et al. World J Cardiol. 2015 Oct 26;7(10):645-651. PMC4620075, F1
Pathway figure: Nitrite/nitrogen oxides related signaling in remote ischemic preconditioning - proposed mechanism
